Pathway: dUMP biosynthesis
Organism: Xanthomonas euvesicatoria pv. vesicatoria (strain 85-10) (Xanthomonas campestris pv. vesicatoria)

Class: Pyrimidine metabolism

Sub-pathway: dUMP from dCTP (dUTP route)
Step 1 of 2: dCTP deaminase, gene dcd (XCV2892), UniProt Q3BRJ0, EC 3.5.4.13
  dCTP + H2O + H(+) = dUTP + NH4(+) [RHEA:22680]
  Function: Catalyzes the deamination of dCTP to dUTP.
  Evidence for the pathway: by sequence model
Step 2 of 2: Deoxyuridine 5'-triphosphate nucleotidohydrolase, gene dut (XCV4026), UniProt Q3BNA6, EC 3.6.1.23
  dUTP + H2O = dUMP + diphosphate + H(+) [RHEA:10248]
  Cofactors: Mg(2+)
  Function: This enzyme is involved in nucleotide metabolism: it produces dUMP, the immediate precursor of thymidine nucleotides and it decreases the intracellular concentration of dUTP so that uracil cannot be incorporated into DNA.
  Evidence for the pathway: by sequence model
